Pathway figure: A model of Tdrkh function in piRNA biogenesis and the Piwi-piRNA pathway
Paper: Tdrkh is essential for spermatogenesis and participates in primary piRNA biogenesis in the germline. Jonathan P Saxe, et al. EMBO J. 2013 Jul 3;32(13):1869-1885. PMC3981179, F6
Possible Homo sapiens genes, matched automatically to the figure's text: TNN, TNC, TNXB, PIWIL2, PIWIL4, TDRKH, TNR

Caption: A model of Tdrkh function in piRNA biogenesis and the Piwi-piRNA pathway. Mili-associated piRNA precursors (red line) are selected and loaded into Mili complexes and processed into intermediates. Tdrkh recruits or facilitates activity of a 3′ exonuclease, ‘trimmer', in the nuage, which proceeds to trim the intermediates to mature piRNA length. In addition, in embryonic testes, Tdrkh may function in transferring mature piRNAs or piRNA intermediates between Mili and Miwi2 complexes. Mili- and Miwi2-piRNA complexes proceed to enact epigenetic regulation, transposon (Tn) repression, translational regulation, and possibly surveillance of genomic integrity. In response to indefensible attacks on genomic integrity, Tdrkh may function in sensing or transducing apoptotic responses to mitochondria. See Discussion for details.
